USF1: innate immunity interactions
Curated in InnateDB. Organism: Homo sapiens.

- B2M interacts with USF1 (transcriptional regulation; B2M dna). enzymatic study, epithelial cell, lung cancer cell line, PMID 12480693
- CIITA interacts with USF1 (physical association). chromatin immunoprecipitation assays, epithelial cell, epidermis, PMID 12052885; electrophoretic mobility supershift assay, epithelial cell, epidermis, PMID 12052885; unspecified method, PMID 9916712; unspecified method, PMID 11675374; chromatin immunoprecipitation assays, epithelial cell, cervical cancer cell line, PMID 16195385
- CIITA interacts with USF1 (physical association; CIITA dna). chromatin immunoprecipitation assays, epithelial cell, epidermis, PMID 12052885; electrophoretic mobility supershift assay, epithelial cell, epidermis, PMID 12052885; unspecified method, PMID 9916712; unspecified method, PMID 11675374; chromatin immunoprecipitation assays, epithelial cell, cervical cancer cell line, PMID 16195385
- CIITA physically interacts with USF1 (physical interaction; CIITA dna). electrophoretic mobility supershift assay, follicle cell, follicular thyroid cancer cell line, PMID 11675374; electrophoretic mobility supershift assay, glial cell, glioma cell line, PMID 9916712
- CXCR4 interacts with USF1 (transcriptional regulation). electrophoretic mobility supershift assay, T cell, peripheral blood, PMID 10229837
- CXCR4 physically interacts with USF1 (physical interaction). electrophoretic mobility shift assay, PMID 10229837
- Complex of 3 interactors (physical interaction; B2M dna). electrophoretic mobility supershift assay, T cell, T-lymphocyte cell line, PMID 12480693; electrophoretic mobility shift assay, monocyte, peripheral blood, PMID 12480693
- HOXB4 interacts with USF1 (transcriptional regulation; HOXB4 dna). electrophoretic mobility supershift assay, lymphocyte, chronic myeloid leukemia cell line, PMID 11085749
- MS4A1 interacts with USF1 (physical association; MS4A1 dna). electrophoretic mobility supershift assay, B cell, B-lymphoblastoid cell line, PMID 9354667
- NR0B2 interacts with USF1 (physical association). chromatin immunoprecipitation assay, monocyte, peripheral blood, PMID 21725320
- OGN physically interacts with USF1 (physical interaction; OGN dna). electrophoretic mobility supershift assay, duct epithelial cell, breast carcinoma cell, PMID 12835654
- PLA2G4C interacts with USF1 (physical association; PLA2G4C dna). chromatin immunoprecipitation assay, bronchial epithelial cell line, PMID 22082005
- SUPT5H physically interacts with USF1 (physical interaction). coimmunoprecipitation, embryonic kidney cell line, PMID 17962196
- TNFAIP3 physically interacts with USF1 (physical interaction). electrophoretic mobility supershift assay, embryonic kidney cell line, PMID 17962196; chromatin immunoprecipitation assays, T cell, T-lymphocyte cell line, PMID 17962196
- USF1 interacts with TNFAIP3 (physical association). chromatin immunoprecipitation assay, endothelial cell, vascular endothelial cell, PMID 24487321